21-hydroxysteroid:NAD+ 21-oxidoreductase
KEGG reaction R03043

Equation
Pregnan-21-ol + NAD+ <=> Pregnan-21-al + NADH + H+

Compounds
NAD+ (C00003, C21H28N7O14P2)
NADH (C00004, C21H29N7O14P2)
H+ (C00080, H)
Pregnan-21-al (C00891, C21H34O)
Pregnan-21-ol (C00892, C21H36O)

Substrate-product pairs
NAD+ / NADH (RC00001)
Pregnan-21-al / Pregnan-21-ol (RC00087)

Enzymes
21-hydroxysteroid dehydrogenase (NAD+) (EC 1.1.1.150)

Cross-references
RHEA: 11451
